Aberrations in the Cross-Talks Among Redox, Nuclear FactorKB, and Wnt/Beta-Catenin Pathway Signaling Underpin Myalgic Encephalomyelitis and Chronic Fatigue Syndrome
Aberrations in the Cross-Talks Among Redox, Nuclear Factor-κB, and Wnt/β-Catenin Pathway Signaling Underpin Myalgic Encephalomyelitis and Chronic Fatigue Syndrome. Michael Maes, et al. Front Psychiatry. 2022;13:822382. PMC9120845, F2

First-order protein network of chronic fatigue spectrum disorders. MCL cluster analysis found two major subnetworks: (1) a first immune, oxidative, and nitrosative subnetwork (IO&NS) (red color) was centered around NOS2, NFKB1, IL-10, etc, and (2) a second Wnt/β-catenin subnetwork (yellow nodes) was centered around CTNNB1. The tryptophan catabolite pathway [kynurenine hydroxylase (KYNU) and kynurenine 3-monooxygenase (KMO)] and opioid [opioid receptor Kappa 1 (OPRK1) and opioid receptor Mu 1 (OPRM1)] genes appear to be spin-offs of the IO&NS subnetworks. The solid and dotted lines represent connections inside and between clusters, respectively. Different colors represent the various clusters.

Automatic matches of the figure's words to Homo sapiens gene names (unchecked): STS, KYNU, KMO, AADAT, POR, GER, HBB, LPO, SLC6A19, ELANE, EPX, HLA-DRA, LYZ, PITX2, BCL9
Automatic matches of the figure's words to Mus musculus gene names (unchecked): Sts, Kynu, Kmo, Aadat, Por, Hbb, Lpo, Slc6a19, Hba, Elane, Epx, Pitx2, Bcl9
